Interactions between astrocytes, microglia and neurons leading to neuroinflammation
A molecular systems architecture of neuromuscular junction in amyotrophic lateral sclerosis. V. A. Shiva Ayyadurai, et al. NPJ Syst Biol Appl. 2025;11(NA). PMC11914587, F11

Misfolded proteins from motor neurons and astrocyte activate the CD14 and TLR receptors on microglia to initiate NLRP3 inflammasome signaling leading to neuronal inflammation. NLRP3 nucleotide-binding domain, leucine-rich–containing family, pyrin domain–containing-3, TLR Toll-like receptor; CD14 cluster of differentiation 14, IL-1b Interleukin 1β, IL-18 Interleukin 18. Double-sided orange rectangle represents a molecular pathway within a cell; black arrow represents signal propagation; small dark blue rectangle represents a protein or enzyme; small pink rectangle represents mutated protein/enzyme; and, green step arrow represents a receptor

Automatic matches of the figure's words to Homo sapiens gene names (unchecked): IL1B, SOD1, NLRP3, CD14, TLR2
